Organism: Escherichia coli O6:K15:H31 (strain 536 / UPEC)

Member: S-adenosylmethionine:tRNA ribosyltransferase-isomerase, gene queA (ECP_0464), UniProt Q0TKN6, EC 2.4.99.17
  7-aminomethyl-7-carbaguanosine(34) in tRNA + S-adenosyl-L-methionine = epoxyqueuosine(34) in tRNA + adenine + L-methionine + 2 H(+) [RHEA:32155]
  Location: Cytoplasm
  Evidence for the pathway: by sequence model
Member: NADPH-dependent 7-cyano-7-deazaguanine reductase, gene queF (ECP_2776), UniProt Q0TE64, EC 1.7.1.13
  7-aminomethyl-7-carbaguanine + 2 NADP(+) = 7-cyano-7-carbaguanine + 2 NADPH + 3 H(+) [RHEA:13409]
  Location: Cytoplasm
  Evidence for the pathway: by sequence model
Member: Queuine tRNA-ribosyltransferase, gene tgt (ECP_0465), UniProt Q0TKN5, EC 2.4.2.29
  7-aminomethyl-7-carbaguanine + guanosine(34) in tRNA = 7-aminomethyl-7-carbaguanosine(34) in tRNA + guanine [RHEA:24104]
  Cofactors: Zn(2+)
  Evidence for the pathway: by sequence model

Pathway: tRNA-queuosine biosynthesis (trna modification) in Escherichia coli O6:K15:H31 (strain 536 / UPEC).
